CCNK-CDK12 complex
Homo sapiens, CORUM

Depletion of CycK-CDK12 results in decreased expression of predominantly long genes with high numbers of exons. The most prominent group of down-regulated genes are DNA damage response genes, e.g. BRCA1, ATR, FANCI, and FANCD2. Cells without CycK-CDK12 complex induce spontaneous DNA damage.

Synonyms: CycK-CDK12 complex
Functions: regulation of DNA-templated transcription; DNA damage response; DNA damage response, signal transduction resulting in transcription
Cell line: HEK293 cells
Purification: anti tag coimmunoprecipitation
Reference: PMID 22012619

Subunits (2):
- CCNK (cyclin K): Cyclin-K
- CDK12 (cyclin dependent kinase 12): Cyclin-dependent kinase 12
